# DTNBP1(splice variant 1B)-PRKDC-XRCC5-XRCC6 complex

Organism: Homo sapiens
Source: CORUM
Cell line: COS cells
Purification: coimmunoprecipitation
Reference: PMID 19142223

The DNA-dependent protein kinase (DNA-PK) complex interacts only with dysbindin-1 splice isoforms A (Q96EV8-1) and B (Q96EV8-3), but not with C. isoforms A and B localized in nucleus, where the kinase complex exist, whereas the isoform C was found exclusively in cytosol. Furthermore, results of phosphorylation assay suggest that the DNA-PK complex phosphorylated dysbindin-1 isoforms A and B in cells. These observations suggest that DNA-PK regulates the dysbindin-1 isoforms A and B by phosphorylation in nucleus. Isoform C does not contain exons from 1 to 6. Dysbindin 1B is a splice variant of DTNBP1 (Q96EV8-3).

Subunits (4):
- DTNBP1 (dystrobrevin binding protein 1): Dysbindin
- PRKDC (protein kinase, DNA-activated, catalytic subunit): DNA-dependent protein kinase catalytic subunit
- XRCC5 (X-ray repair cross complementing 5): X-ray repair cross-complementing protein 5
- XRCC6 (X-ray repair cross complementing 6): X-ray repair cross-complementing protein 6

Functions: regulation of DNA-templated transcription
